Biosynthesis of aspercryptins in Aspergillus nidulans FGSC A4

Organism: Aspergillus nidulans FGSC A4 (NCBI taxon 227321)
Biosynthetic class: NRPS, Type I
Locus: BN001302.1, positions 74783-138817
Annotation: completeness unknown, quality questionable.

Compounds
- aspercryptins

Genes, in cluster order
- ANIA_07872 (CBF73428.1; 610 aa, - strand): Putative Zn(II)2Cys6 transcription factor (Eurofung)
- ANIA_11582 (CBF73430.1; 90 aa, - strand): hypothetical protein
- ANIA_07873 (CBF73431.1; 2111 aa, - strand): fatty acid synthase beta subunit, putative (JCVI). predicted role: biosynthetic, additional; domain order PKS_AT
- ANIA_07874 (CBF73433.1; 306 aa, + strand): conserved hypothetical protein
- ANIA_07875 (CBF73435.1; 125 aa, - strand): conserved hypothetical protein
- ANIA_07876 (CBF73436.1; 348 aa, + strand): branched-chain amino-acid transaminase, putative (Eurofung). domain order Aminotran_4
- ANIA_07877 (CBF73438.1; 383 aa, - strand): RTA1 domain protein, putative (AFU_orthologue; AFUA_2G17810)
- ANIA_07878 (CBF73440.1; 396 aa, + strand): hypothetical branched-chain amino-acid transaminase, cytosolic (Eurofung). domain order Aminotran_4
- ANIA_07879 (CBF73441.1; 1557 aa, - strand): ABC transporter (Eurofung). predicted role: transport
- ANIA_07880 (CBF73444.1; 1659 aa, + strand): fatty acid synthase subunit alpha, putative (JCVI). predicted role: biosynthetic, additional; domain order PKS_KS(Iterative-KS)
- ANIA_07881 (CBF73446.1; 518 aa, - strand): cytochrome P450, putative (Eurofung). predicted role: biosynthetic, additional; domains p450
- ANIA_11028 (CBF73447.1; 314 aa, + strand): conserved hypothetical protein. predicted role: biosynthetic, additional; domain order PKS_KR
- ANIA_11031 (CBF73449.1; 505 aa, + strand): MFS multidrug transporter, putative (AFU_orthologue; AFUA_5G12740)
- ANIA_07883 (CBF73451.1; 156 aa, - strand): conserved hypothetical protein
- ANIA_07884 (CBF73453.1; 7214 aa, + strand): nonribosomal peptide synthase, putative (JCVI). predicted role: biosynthetic; domain order AMP-binding - PCP - Condensation_DCL - AMP-binding - PP-binding - Epimerization - Condensation_DCL - AMP-binding - PCP - Condensation_DCL - AMP-binding - PP-binding - Condensation_DCL - AMP-binding - PCP - Condensation_DCL - AMP-binding - PP-binding - TD

Assembly line
Modules named Unk have no recorded position, so they may be out of order or listed twice.
Module Unk01 on ANIA_07884 (NRPS type1): adenylation selecting serine, alanine [Structure-based inference; Feeding study; Homology]
Module Unk02 on ANIA_07884 (NRPS type1): adenylation selecting threonine, D-allo-threonine [Structure-based inference; Feeding study; Homology]
Module Unk03 on ANIA_07884 (NRPS type1): adenylation selecting isoleucine, valine [Structure-based inference; Feeding study; Homology]
Module Unk04 on ANIA_07884 (NRPS type1): adenylation selecting 2S-amino-octanoic-acid [Structure-based inference; Knock-out studies]
Module Unk05 on ANIA_07884 (NRPS type1): adenylation selecting asparagine [Structure-based inference; Homology]
Module Unk06 on ANIA_07884 (NRPS type1): adenylation selecting 2S-amino-dodecanoic acid, 2S-amino-decanoic acid [Structure-based inference; Knock-out studies]

References: PMID 27310134